KT 5720
Oryctolagus cuniculus, Comparative Toxicogenomics Database, MeSH C057416

Interactions in context:
- KT 5720 inhibits the reaction [[8-Bromo Cyclic Adenosine Monophosphate results in increased abundance of Cyclic AMP] which results in decreased expression of NPPA protein] (PMID 18977371)
